spermine and spermidine degradation III (MetaCyc pathway; reactions matched in BKMS-react)

- N1-acetylpolyamine oxidase (EC 1.5.3.13) [Homo sapiens PAOX; Mus musculus Paox]; spermine oxidase (EC 1.5.3.16) [Homo sapiens SMOX; Mus musculus Smox; Arabidopsis thaliana PAO1, PAO4]; non-specific polyamine oxidase (EC 1.5.3.17) [Saccharomyces cerevisiae S288C FMS1; Arabidopsis thaliana PAO1, PAO3]: spermine + O2 + H2O = spermidine + 3-aminopropanal + H2O2
   note: natural substrates
   ids: KEGG R09076; MetaCyc RXN-9015; SABIO-RK 7728; BRENDA BR48997
- spermine oxidase (EC 1.5.3.16) [Homo sapiens SMOX; Mus musculus Smox; Arabidopsis thaliana PAO1, PAO4]; non-specific polyamine oxidase (EC 1.5.3.17) [Saccharomyces cerevisiae S288C FMS1; Arabidopsis thaliana PAO1, PAO3]: spermidine + O2 + H2O = putrescine + 3-aminopropanal + H2O2
   note: natural substrates
   ids: KEGG R09077; MetaCyc RXN-12089; SABIO-RK 7730; BRENDA BR49070
Gene names in square brackets are Swiss-Prot proteins with that EC number.